Pathway figure: IL-6 in Fibrotic Diseases: Molecular and Cellular Mechanisms
Paper: The Role of IL-6 in Fibrotic Diseases: Molecular and Cellular Mechanisms. Yanxia Li, et al. Int J Biol Sci. 2022;18(14):5405-5414. PMC9461670, F1
Candidate Homo sapiens genes, from OCR of the figure and alias matching: KRAS, HRAS, NRAS, ZHX2, ARAF, BRAF, RAF1, MAP2K7, MAP2K1, MAP2K2, MAPK1, MAPK3, MAPK11, MAPK12, MAPK13, MAPK14, MAPK8, MAPK9, MAPK10, PTPN11, JAK1, JAK2, JAK3, TYK2, IL6, IL6ST, LRPPRC, STAT3, CISH

Caption: Two different modes of IL‑6 signaling. IL-6 can bind to both mIL‑6R (classic signaling) and sIL-6R (trans-signaling). After homodimerization of the signal-transducing receptor subunit gp130 on the plasma membrane, the two signaling pathways converge, triggering the intracellular JAK/STAT and MAPK signaling cascades. SOCS is the product of JAK/STAT3 signaling pathway activation and is also a protein associated with the negative-feedback reaction that leads to the inhibition of this signaling pathway.
